ammonium ferrous sulfate
Bos taurus, Comparative Toxicogenomics Database, MeSH C038178

Interactions in context:
- ammonium ferrous sulfate inhibits the reaction [Oxygen deficiency results in increased expression of VEGFA mRNA] (PMID 21729202)
